A drug

Properties
Formula: C28H45NO5S. C2H4O2
Exact mass: 567.3230
Mol weight: 567.78

Efficacy
Antibacterial, Protein biosynthesis inhibitor

Targets
50S ribosomal subunit

Metabolism
Enzyme: CYP3A4

Class
Antibacterial
DG01813  Pleuromutilin
Metabolizing enzyme substrate
DG01633  CYP3A/CYP3A4 substrate
DG02913  CYP3A4 substrate

This drug is Lefamulin acetate (USAN).
KEGG drug D11632
Also called: Xenleta (TN)

Classification
Anatomical Therapeutic Chemical (ATC) classification > J ANTIINFECTIVES FOR SYSTEMIC USE > J01 ANTIBACTERIALS FOR SYSTEMIC USE > J01X OTHER ANTIBACTERIALS > J01XX Other antibacterials > J01XX12 Lefamulin
USP drug classification > Antibacterials > Antibacterials, Other > Lefamulin
Drug groups > Antibacterial > DG01813  Pleuromutilin > DG03066  Lefamulin
Drug groups > Metabolizing enzyme substrate > DG01633  CYP3A/CYP3A4 substrate > DG02913  CYP3A4 substrate > DG03066  Lefamulin
Antimicrobials > Antibacterials > Protein biosynthesis inhibitor > Pleuromutilin
New drug approvals in the USA [br08319.html] > New molecular entities and new therapeutic biological products
New drug approvals in the USA, Europe and Japan [br08328.html] > Approval dates by FDA, EMA and PMDA
Drug metabolizing enzymes and transporters [br08309.html] > Drug metabolizing enzymes

Comment
Pleuromutilin derivative
Treatment of community-acquired bacterial pneumonia (CABP)
ATC code: J01XX12
Chemical structure group: DG03066

Cross-references
CAS: 1350636-82-6
PubChem: 405226499
